hbegfb (ZFIN:ZDB-GENE-070820-6)
Organism: Danio rerio
Type: Gene Ontology causal activity model

Annotated activities:
- hbegfb acts causally upstream of or within heart contraction [mutant phenotype: PMID 19064678]